Proposed working model of apoptosis regulated by USP18 through the PERK-eIF2Alpha-ATF4 signaling pathway
USP18 attenuates endoplasmic reticulum stress via the PERK-eIF2α-ATF4 axis to reduce apoptosis in hepatocellular carcinoma cells. Lin Li, et al. Sci Rep. 2025;15(NA). PMC12052849, F5

A proposed working model of apoptosis regulated by USP18 through the PERK-eIF2α-ATF4 signaling pathway. USP18 inhibits the expression of CHOP, a marker gene of ER stress, by regulating the PERK-eIF2α-ATF signaling pathway, which relieves the inhibition of downstream anti-apoptotic protein Bcl-2, thereby inhibiting cell apoptosis. USP18 can also directly affect apoptosis by regulating the classical mitochondrial-mediated apoptosis pathway. Solid arrows indicate promotion, and dashed arrows indicate inhibitory effects

Text mining of the figure suggests these Homo sapiens genes: USP18, ATF4, BAX
